3-O-[N-acetyl-beta-D-glucosaminyl-(1->3)-N-acetyl-alpha-D-galactosaminyl]-L-threonyl-[protein] (cpd42176) in ModelSEED biochemistry

Formed in:
- UDP-N-acetylglucosamine + 3-O-[N-acetyl-alpha-D-galactosaminyl]-L-threonyl-[protein] <=> UDP + H+ + 3-O-[N-acetyl-beta-D-glucosaminyl-(1->3)-N-acetyl-alpha-D-galactosaminyl]-L-threonyl-[protein] (rxn52364)
Consumed in:
- UDP-N-acetylglucosamine + 3-O-[N-acetyl-beta-D-glucosaminyl-(1->3)-N-acetyl-alpha-D-galactosaminyl]-L-threonyl-[protein] <=> UDP + H+ + 3-O-[N-acetyl-beta-D-glucosaminyl-(1->3)-[N-acetyl-beta-D-glucosaminyl-(1->6)]-N-acetyl-alpha-D-galactosaminyl]-L-threonyl-[protein] (rxn54044)